MNXR187035: reaction in the MetaNetX namespace

Reaction: H(+) (MNXM1) + Licodione (MNXM732887) = 2-hydroxyliquiritigenin (MNXM819040)
Mass and charge balanced.
Compounds:
- H(+) (MNXM1; mnx:PROTON), H, charge 1, SMILES [H+]
- Licodione (MNXM732887; seedM:cpd01119), C15H11O5, charge -1, SMILES O=C(C=C([O-])C1=CC=C(O)C=C1)C1=CC=C(O)C=C1O
- 2-hydroxyliquiritigenin (MNXM819040; chebi:194096), C15H12O5, charge 0, SMILES O=C1CC(O)(C2=CC=C(O)C=C2)OC2=C1C=CC(O)=C2

The same reaction in each source database:
- ModelSEED rxn46724: 2-hydroxyliquiritigenin = Licodione
